Organisms with evidence: Pseudoselenomonas ruminantium, Escherichia coli str. K-12 substr. MG1655, Aliivibrio salmonicida LFI1238, Streptomyces coelicolor A3(2), Streptomyces pilosus
Source: MetaCyc
The source copy stores no step order; order and directions below are inferred from shared metabolites.

Reaction steps:
1. L-lysine + H+ => cadaverine + CO2 (EC 4.1.1.18)
   enzyme: L-lysine decarboxylase, gene not recorded; cofactors: pyridoxal 5'-phosphate; activated by Fe2+
   enzyme: L-lysine decarboxylase [Selenomonas ruminantium], encoded by ldc (O50657); inhibited by DL -α-difluoromethyllysine (competitive), difluoromethylornithine (competitive)
   enzyme: lysine decarboxylase [Escherichia coli], encoded by ldcC (b0186); cofactors: pyridoxal 5'-phosphate; inhibited by pppGpp, ppGpp, putrescine, spermidine; located in cytosol
   enzyme: L-lysine decarboxylase [Aliivibrio salmonicida], encoded by bibA (B6EP92)
   enzyme: L-lysine decarboxylase, gene not recorded
   enzyme: L-lysine decarboxylase [Streptomyces coelicolor], encoded by desA (Q9L072); cofactors: pyridoxal 5'-phosphate
   enzyme: L-lysine decarboxylase, gene not recorded; cofactors: pyridoxal 5'-phosphate
   enzyme: lysine decarboxylase [Escherichia coli], encoded by cadA (b4131); cofactors: pyridoxal 5'-phosphate; inhibited by ppGpp, 6-aminohexanoate (competitive); located in cytosol
   enzyme: lysine decarboxylase [Streptomyces pilosus], encoded by desA
2. cadaverine + oxygen + a reduced unknown electron carrier => N-hydroxycadaverine + H2O + an oxidized unknown electron carrier + H+
   enzyme: cadaverine hydroxylase [Streptomyces coelicolor], encoded by desB (Q9L071)
   enzyme: cadaverine hydroxylase [Aliivibrio salmonicida], encoded by bibB (B6EP93)
   enzyme: cadaverine hydroxylase, gene not recorded
   enzyme: cadaverine hydroxylase [Streptomyces pilosus], encoded by desB
3. N-hydroxycadaverine + succinyl-CoA => N-hydroxy-N-succinylcadaverine + coenzyme A
   enzyme: hydroxycadaverine succinyl-transferase [Aliivibrio salmonicida], encoded by bibC (VSAL_I0136)
   enzyme: hydroxycadaverine acyl transferase [Streptomyces coelicolor], encoded by desC (Q9L070)
4. 2 N-hydroxy-N-succinylcadaverine + ATP => pre-bisucaberin + AMP + diphosphate + H+
   enzyme: pre-bisucaberin synthetase [Aliivibrio salmonicida], encoded by bibC (VSAL_I0136)
5. pre-bisucaberin + ATP => bisucaberin + AMP + diphosphate + H+
   enzyme: pre-bisucaberin cyclase [Aliivibrio salmonicida], encoded by bibC (VSAL_I0136)

Genes (9): ldc, ldcC, bibA, desA, cadA, desB, bibB, bibC, desC

This is the pathway bisucaberin biosynthesis

Identifier: PWY-6381
Pathway class: Siderophore and Metallophore Biosynthesis
Expected taxonomic range: Bacteria
Key reactions: pre-bisucaberin cyclase
